Pathway: cholesterol degradation
Organism: Acinetobacter baumannii

Class: Steroid metabolism

Member: Cholesterol oxidase, gene choxAB, UniProt A0A4D6G3C8, EC 1.1.3.6, 5.3.3.1
  cholesterol + O2 = cholest-5-en-3-one + H2O2 [RHEA:32183] PMID:34272838
  cholest-5-en-3-one = cholest-4-en-3-one [RHEA:32187] PMID:34272838
  Cofactors: FAD
  Evidence for the pathway: curator inference
